Organism: Mus musculus

Ligands in cell-cell communication lists:
1. Cd14 (Monocyte differentiation antigen CD14): listed by Cain 2020, CellTalkDB, ConnectomeDB2025, LIANA mouse consensus, Skelly 2018; inferred from the human pair; PMID 17274987
2. Icam4 (Intercellular adhesion molecule 4): listed by Cain 2020, ConnectomeDB2025, LIANA mouse consensus, NicheNet v1, Skelly 2018; inferred from the human pair; predicted; PMID 11435317
3. Madcam1 (Mucosal addressin cell adhesion molecule 1): listed by Cain 2020, CellTalkDB, ConnectomeDB2025, NicheNet v1, Skelly 2018; inferred from the human pair; PMID 23297416, 29789438, 9233649, 9873398
4. Thbs1 (Thrombospondin-1): listed by Cain 2020, ConnectomeDB2025, LIANA mouse consensus, NicheNet v1, Skelly 2018; inferred from the human pair; predicted; PMID 14699013
5. Vcam1 (Vascular cell adhesion protein 1): listed by Cain 2020, CellTalkDB, ConnectomeDB2025, NicheNet v1, Skelly 2018; inferred from the human pair; PMID 7539925, 7527054, 24755217, 11751331, 29789438, 9235944
6. Adam28 (Disintegrin and metalloproteinase domain-containing protein 28): listed by Cain 2020, ConnectomeDB2025, LIANA mouse consensus, Skelly 2018; inferred from the human pair; PMID 11724793
7. F13a1 (Coagulation factor XIII A chain): listed by Cain 2020, ConnectomeDB2025, LIANA mouse consensus, Skelly 2018; inferred from the human pair; PMID 10816592
8. Fn1 (Fibronectin): listed by Cain 2020, ConnectomeDB2025, NicheNet v1, Skelly 2018; inferred from the human pair; PMID 9117345
9. Spp1 (Osteopontin): listed by CellTalkDB, ConnectomeDB2025, NicheNet v1, Skelly 2018; inferred from the human pair; PMID 9547293, 19417209
10. Tgm2 (Protein-glutamine gamma-glutamyltransferase 2): listed by Cain 2020, ConnectomeDB2025, LIANA mouse consensus, Skelly 2018; inferred from the human pair; PMID 10816592
11. Thbs2 (Thrombospondin-2): listed by Cain 2020, ConnectomeDB2025, LIANA mouse consensus, Skelly 2018; inferred from the human pair; PMID 14699013
12. Cxcl12 (Stromal cell-derived factor 1): listed by CellTalkDB, ConnectomeDB2025, LIANA mouse consensus; inferred from the human pair; PMID 29301984
13. Jam2 (Junctional adhesion molecule B): listed by CellTalkDB, ConnectomeDB2025, NicheNet v1; inferred from the human pair; PMID 19740376, 12070135
14. Mdk (Midkine): listed by Cain 2020, ConnectomeDB2025, Skelly 2018; inferred from the human pair; PMID 15466886
15. Vcan (Versican core protein): listed by Cain 2020, LIANA mouse consensus, Skelly 2018
16. Vwf (von Willebrand factor): listed by CellTalkDB, ConnectomeDB2025, LIANA mouse consensus; inferred from the human pair; PMID 9079671, 10816592
17. Adam11 (Disintegrin and metalloproteinase domain-containing protein 11): listed by ConnectomeDB2025, LIANA mouse consensus; inferred from the human pair; PMID 28913673
18. Adam23 (Disintegrin and metalloproteinase domain-containing protein 23): listed by ConnectomeDB2025, LIANA mouse consensus; inferred from the human pair; PMID 28913673
19. Adam29 (Disintegrin and metalloproteinase domain-containing protein 29): listed by ConnectomeDB2025, LIANA mouse consensus; inferred from the human pair; PMID 28913673
20. Adam7 (Disintegrin and metalloproteinase domain-containing protein 7): listed by ConnectomeDB2025, LIANA mouse consensus; inferred from the human pair; PMID 15504110
21. Cx3cl1 (Fractalkine): listed by CellTalkDB, ConnectomeDB2025; inferred from the human pair; PMID 23125415
22. Mia (Melanoma-derived growth regulatory protein): listed by ConnectomeDB2025, LIANA mouse consensus; inferred from the human pair; PMID 16517605
23. Spon2 (Spondin-2): listed by ConnectomeDB2025, LIANA mouse consensus; PMID 16105980, 16917498, 29440144
24. Adam2 (Disintegrin and metalloproteinase domain-containing protein 2): listed by ConnectomeDB2025; inferred from the human pair; PMID 21060781
25. Anxa1 (Annexin A1): listed by NicheNet v1; predicted
26. Arf1 (ADP-ribosylation factor 1): listed by NicheNet v1; predicted
27. Cd40lg (CD40 ligand): listed by ConnectomeDB2025; inferred from the human pair; PMID 33571526
28. Copa (Coatomer subunit alpha): listed by NicheNet v1; predicted
29. Gstp2 (Glutathione S-transferase P 2): listed by NicheNet v1; predicted
30. Hmgb1 (High mobility group protein B1): listed by NicheNet v1; predicted
31. Itgb1 (Integrin beta-1): listed by NicheNet v1; predicted
32. Jam3 (Junctional adhesion molecule C): listed by CellTalkDB; PMID 19740376
33. Mif (Macrophage migration inhibitory factor): listed by NicheNet v1; predicted
34. Pla2g2a (Phospholipase A2, membrane associated): listed by ConnectomeDB2025; inferred from the human pair; PMID 18635536, 25398877
35. Plaur (Urokinase plasminogen activator surface receptor): listed by ConnectomeDB2025; inferred from the human pair; PMID 11053440
36. Rps19 (Small ribosomal subunit protein eS19): listed by NicheNet v1; predicted
37. Sgpp1 (Sphingosine-1-phosphate phosphatase 1): listed by Cain 2020
38. Svep1 (Sushi, von Willebrand factor type A, EGF and pentraxin domain-containing protein 1): listed by ConnectomeDB2025; inferred from the human pair; PMID 35802072
39. Vasp (Vasodilator-stimulated phosphoprotein): listed by CellTalkDB; PMID 28320969
40. Yars: listed by NicheNet v1; predicted

Receptor: Itga4
Protein name: Integrin alpha-4